Organism: Homo sapiens

Regulation collected from pathway and interaction resources:
1. AR (Androgen receptor) regulates transcription of [this gene product] [HTRIdb; PMID 20610535]
2. E2F4 (Transcription factor E2F4) regulates transcription of [this gene product] [HTRIdb; PMID 17531812]
3. FOXP3 (Forkhead box protein P3) regulates transcription of [this gene product] [HTRIdb; PMID 20554955]

Intercellular roles and location: intracellular, transmembrane, transmembrane predicted

Target: CCDC167
Identifier: Q9P0B6
Protein name: Coiled-coil domain-containing protein 167